Relations of Homo sapiens STXBP5 in Comparative Toxicogenomics Database, through Pathway Commons
Gene-to-gene relations here were derived automatically, often by joining two papers through a shared chemical. They need not mean that one gene acts on the other.

STXBP5 has its expression controlled by NOG [PMID 27188386].
STXBP5 is affected by (-)-epigallocatechin 3-gallate [PMID 22079256]; 17beta-estradiol [PMID 22217510]; 2-palmitoylglycerol [PMID 37199045]; CD437 [PMID 15059897]; CGP 52608 [PMID 28238834]; FR900359 [PMID 37730182]; Lactic Acid [PMID 30851411]; aflatoxin B1 [PMID 30157460]; all-trans-retinoic acid [PMID 33167477]; aristolochic acid A [PMID 33212167]; bisphenol A [PMID 31601247, 33376534]; cadmium atom [PMID 35301059]; caffeine [PMID 35688186]; chromium(6+) [PMID 30690063]; cyclosporin A [PMID 20106945, 25562108]; dorsomorphin [PMID 27188386]; doxorubicin [PMID 29803840]; formaldehyde [PMID 23649840]; ivermectin [PMID 32959892]; methylmercury chloride [PMID 28001369]; norethisterone acetate [PMID 22217510]; phenylmercury acetate [PMID 26272509, 27188386]; potassium chromate [PMID 22079256, 22714537]; quercetin [PMID 21632981]; trichostatin A [PMID 24935251, 26272509, 27188386].
STXBP5 is affected by urethane [PMID 28818685]; valproic acid [PMID 23179753, 28001369].
STXBP5 is in a complex with RORA.